Target: CHEBI:166824+CHEBI:53000+HLA-DMA+HLA-DRB4
Organism: Homo sapiens
Identifier: complex of CHEBI:166824_CHEBI:53000_P13762_P28067

Regulation collected from pathway and interaction resources:
- LAG3 (Lymphocyte activation gene 3 protein) inhibits CHEBI:166824+CHEBI:53000+HLA-DMA+HLA-DRB4 [SIGNOR; PMID 35413245]